D-glycero-D-manno-heptose 7-phosphate biosynthesis in Solidesulfovibrio magneticus (strain ATCC 700980 / DSM 13731 / RS-1) (Desulfovibrio magneticus)

Class: Carbohydrate biosynthesis

Sub-pathway: D-glycero-alpha-D-manno-heptose 7-phosphate and D-glycero-beta-D-manno-heptose 7-phosphate from sedoheptulose 7-phosphate
Step 1 of 1: Phosphoheptose isomerase, gene gmhA (DMR_08100), UniProt C4XJU6, EC 5.3.1.28
  2 D-sedoheptulose 7-phosphate = D-glycero-alpha-D-manno-heptose 7-phosphate + D-glycero-beta-D-manno-heptose 7-phosphate [RHEA:27489]
  Cofactors: Zn(2+)
  Location: Cytoplasm
  Function: Catalyzes the isomerization of sedoheptulose 7-phosphate in D-glycero-D-manno-heptose 7-phosphate.
  Evidence for the pathway: by sequence model
